MNXR207280: reaction in the MetaNetX namespace

Reaction: hydrogencarbonate [side 1] + 5-trans Prostaglandin D2 [side 2] + S-Glutathionyl-Ethacrynic-Acid [side 1] = hydrogencarbonate [side 2] + 5-trans Prostaglandin D2 [side 1] + S-Glutathionyl-Ethacrynic-Acid [side 2]
Mass and charge balanced. Transport between compartments.

The same reaction in each source database:
- VMH r2280: Bicarbonate [cytosol] + prostaglandin D2(1-) [extracellular] + S-Glutathionyl-Ethacrynic-Acid [cytosol] => Bicarbonate [extracellular] + prostaglandin D2(1-) [cytosol] + S-Glutathionyl-Ethacrynic-Acid [extracellular]
